Curated chemical-gene interactions, Comparative Toxicogenomics Database
Organism: organism not stated

Interactions in context:
- the compound binds to and results in decreased activity of ADORA2A protein (PMID 15342103, 18508458)

Compound: MSX 3 compound (MeSH C113602)
